Organism: Bos taurus
Type: enzyme
General function: Energy production and conversion
Specific function: Mitochondrial membrane ATP synthase (F(1)F(0) ATP synthase or Complex V) produces ATP from ADP in the presence of a proton gradient across the membrane which is generated by electron transport complexes of the respiratory chain. F-type ATPases consist of two structural domains, F(1) - containing the extramembraneous catalytic core and F(0) - containing the membrane proton channel, linked together by a central stalk and a peripheral stalk. During catalysis, ATP synthesis in the catalytic domain of F(1) is coupled via a rotary mechanism of the central stalk subunits to proton translocation. Key component of the proton channel; it may play a direct role in the translocation of protons across the membrane.

## Associated metabolites
Hydrogen

Protein: ATP synthase subunit a (gene MT-ATP6, UniProt P00847, BMDBP00727)